RHEA:28406: inosine/xanthosine triphosphatase

Enzyme classification: EC 3.6.1.73, inosine/xanthosine triphosphatase
Equation: XTP + H2O = XDP + phosphate + H(+)
Left side:
- XTP [XTP(4−)]: CHEBI:61314; formula C10H11N4O15P3, charge -4; SMILES O=c1[nH]c(=O)c2ncn([C@@H]3O[C@H](COP(=O)([O-])OP(=O)([O-])OP(=O)([O-])[O-])[C@@H](O)[C@H]3O)c2[nH]1
- H2O [water]: CHEBI:15377; formula H2O, charge 0; SMILES O
Right side:
- XDP [XDP(3−)]: CHEBI:59884; formula C10H11N4O12P2, charge -3; SMILES O=c1[nH]c(=O)c2ncn([C@@H]3O[C@H](COP(=O)([O-])OP(=O)([O-])[O-])[C@@H](O)[C@H]3O)c2[nH]1
- phosphate [hydrogenphosphate]: CHEBI:43474; formula HO4P, charge -2; SMILES O=P([O-])([O-])O
- H(+) [hydron]: CHEBI:15378; formula H, charge 1; SMILES [H+]
Reaction SMILES (left to right): O=C1NC(=O)C2=C(N1)N([C@@H]1O[C@H](COP(=O)([O-])OP(=O)([O-])OP(=O)([O-])[O-])[C@@H](O)[C@H]1O)C=N2.[H]O[H]>>O=C1NC(=O)C2=C(N1)N([C@@H]1O[C@H](COP(=O)([O-])OP(=O)([O-])[O-])[C@@H](O)[C@H]1O)C=N2.O=P([O-])([O-])O.[H+]
Status: approved, chemically balanced.
Cross-references: EcoCyc RXN0-5074; MetaCyc RXN0-5074

Enzymes curated in Swiss-Prot (87 proteins, 87 organisms):
- Escherichia coli (strain K12): yjjX, Inosine/xanthosine triphosphatase (P39411; experimental; PMID:16216582)
- Aeropyrum pernix (strain ATCC 700893 / DSM 11879 / JCM 9820 / NBRC 100138 / K1): APE_0788.1, Probable inosine/xanthosine triphosphatase (Q9YDY1; by sequence model)
- Aliivibrio fischeri (strain ATCC 700601 / ES114) (Vibrio fischeri): VF_0560, Inosine/xanthosine triphosphatase (Q5E7E1; by sequence model)
- Aliivibrio fischeri (strain MJ11) (Vibrio fischeri): VFMJ11_0572, Inosine/xanthosine triphosphatase (B5FAQ4; by sequence model)
- Archaeoglobus fulgidus (strain ATCC 49558 / DSM 4304 / JCM 9628 / NBRC 100126 / VC-16): AF_0901, Probable inosine/xanthosine triphosphatase (O29361; by sequence model)
- Caldivirga maquilingensis (strain ATCC 700844 / DSM 13496 / JCM 10307 / IC-167): Cmaq_0122, Probable inosine/xanthosine triphosphatase (A8MA42; by sequence model)
- Citrobacter koseri (strain ATCC BAA-895 / CDC 4225-83 / SGSC4696): CKO_03392, Inosine/xanthosine triphosphatase (A8ALW2; by sequence model)
- Cronobacter sakazakii (strain ATCC BAA-894) (Enterobacter sakazakii): ESA_03344, Inosine/xanthosine triphosphatase (A7MIJ1; by sequence model)
- Enterobacter cloacae: Inosine/xanthosine triphosphatase (P39431; by similarity)
- Enterobacter sp. (strain 638): Ent638_0555, Inosine/xanthosine triphosphatase (A4W6B2; by sequence model)
- Erwinia tasmaniensis (strain DSM 17950 / CFBP 7177 / CIP 109463 / NCPPB 4357 / Et1/99): ETA_06920, Inosine/xanthosine triphosphatase (B2VH10; by sequence model)
- Escherichia coli (strain 55989 / EAEC): yjjX, Inosine/xanthosine triphosphatase (B7LEP0; by sequence model)
- Escherichia coli (strain ATCC 8739 / DSM 1576 / NBRC 3972 / NCIMB 8545 / WDCM 00012 / Crooks): yjjX, Inosine/xanthosine triphosphatase (B1IS25; by sequence model)
- Escherichia coli (strain K12 / DH10B): yjjX, Inosine/xanthosine triphosphatase (B1XFK4; by sequence model)
- Escherichia coli (strain K12 / MC4100 / BW2952): yjjX, Inosine/xanthosine triphosphatase (C4ZT76; by sequence model)
- Escherichia coli (strain SE11): yjjX, Inosine/xanthosine triphosphatase (B6I6P2; by sequence model)
- Escherichia coli O127:H6 (strain E2348/69 / EPEC): yjjX, Inosine/xanthosine triphosphatase (B7UR24; by sequence model)
- Escherichia coli O157:H7: yjjX, Inosine/xanthosine triphosphatase (Q8XB14; by sequence model)
- Escherichia coli O45:K1 (strain S88 / ExPEC): yjjX, Inosine/xanthosine triphosphatase (B7MNK3; by sequence model)
- Escherichia coli O6:H1 (strain CFT073 / ATCC 700928 / UPEC): yjjX, Inosine/xanthosine triphosphatase (Q8FA41; by sequence model)
- Halalkalibacterium halodurans (strain ATCC BAA-125 / DSM 18197 / FERM 7344 / JCM 9153 / C-125) (Bacillus halodurans): BH3256, Probable inosine/xanthosine triphosphatase (Q9K7V3; by sequence model)
- Klebsiella aerogenes (Enterobacter aerogenes): Inosine/xanthosine triphosphatase (P39430; by similarity)
- Klebsiella pneumoniae subsp. pneumoniae (strain ATCC 700721 / MGH 78578): KPN78578_47680, Inosine/xanthosine triphosphatase (A6TI08; by sequence model)
- Klebsiella variicola (strain 342) (Klebsiella pneumoniae): KPK_4766, Inosine/xanthosine triphosphatase (B5Y265; by sequence model)
- Korarchaeum cryptofilum (strain OPF8): Kcr_1102, Probable inosine/xanthosine triphosphatase (B1L5W9; by sequence model)
- Methanocaldococcus jannaschii (strain ATCC 43067 / DSM 2661 / JAL-1 / JCM 10045 / NBRC 100440) (Methanococcus jannaschii): MJ0261, Probable inosine/xanthosine triphosphatase (Q57709; by sequence model)
- Methanocella arvoryzae (strain DSM 22066 / NBRC 105507 / MRE50): UNCMA_17840, Probable inosine/xanthosine triphosphatase (Q0W5C7; by sequence model)
- Methanopyrus kandleri (strain AV19 / DSM 6324 / JCM 9639 / NBRC 100938): MK1503, Probable inosine/xanthosine triphosphatase (Q8TV89; by sequence model)
- Methanothermobacter thermautotrophicus (strain ATCC 29096 / DSM 1053 / JCM 10044 / NBRC 100330 / Delta H) (Methanobacterium thermoautotrophicum): MTH_1897, Probable inosine/xanthosine triphosphatase (O27919; by sequence model)
- Oceanobacillus iheyensis (strain DSM 14371 / CIP 107618 / JCM 11309 / KCTC 3954 / HTE831): OB2237, Probable inosine/xanthosine triphosphatase (Q8EP79; by sequence model)
- Pectobacterium atrosepticum (strain SCRI 1043 / ATCC BAA-672) (Erwinia carotovora subsp. atroseptica): ECA3898, Inosine/xanthosine triphosphatase (Q6D0A1; by sequence model)
- Pectobacterium carotovorum subsp. carotovorum (strain PC1): PC1_3675, Inosine/xanthosine triphosphatase (C6DF26; by sequence model)
- Photobacterium profundum (strain SS9): PBPRA0643, Inosine/xanthosine triphosphatase (Q6LUG1; by sequence model)
- Photorhabdus laumondii subsp. laumondii (strain DSM 15139 / CIP 105565 / TT01) (Photorhabdus luminescens subsp. laumondii): plu0558, Inosine/xanthosine triphosphatase (Q7N901; by sequence model)
- Proteus mirabilis (strain HI4320): PMI3715, Inosine/xanthosine triphosphatase (B4EY51; by sequence model)
- Pyrobaculum aerophilum (strain ATCC 51768 / DSM 7523 / JCM 9630 / CIP 104966 / NBRC 100827 / IM2): PAE2808, Probable inosine/xanthosine triphosphatase (Q8ZUF6; by sequence model)
- Pyrobaculum arsenaticum (strain DSM 13514 / JCM 11321 / PZ6): Pars_0872, Probable inosine/xanthosine triphosphatase (A4WJ90; by sequence model)
- Pyrobaculum calidifontis (strain DSM 21063 / JCM 11548 / VA1): Pcal_1315, Probable inosine/xanthosine triphosphatase (A3MVS2; by sequence model)
- Pyrobaculum islandicum (strain DSM 4184 / JCM 9189 / GEO3): Pisl_1392, Probable inosine/xanthosine triphosphatase (A1RUC0; by sequence model)
- Pyrobaculum neutrophilum (strain DSM 2338 / JCM 9278 / NBRC 100436 / V24Sta) (Thermoproteus neutrophilus): Tneu_1859, Probable inosine/xanthosine triphosphatase (B1YBH2; by sequence model)
- Saccharolobus islandicus (strain L.S.2.15 / Lassen #1) (Sulfolobus islandicus): LS215_0048, Probable inosine/xanthosine triphosphatase (C3MJC4; by sequence model)
- Saccharolobus islandicus (strain M.14.25 / Kamchatka #1) (Sulfolobus islandicus): M1425_0048, Probable inosine/xanthosine triphosphatase (C3MTQ6; by sequence model)
- Saccharolobus islandicus (strain M.16.27) (Sulfolobus islandicus): M1627_0048, Probable inosine/xanthosine triphosphatase (C3N0B6; by sequence model)
- Saccharolobus islandicus (strain M.16.4 / Kamchatka #3) (Sulfolobus islandicus): M164_0048, Probable inosine/xanthosine triphosphatase (C4KJG4; by sequence model)
- Saccharolobus islandicus (strain Y.G.57.14 / Yellowstone #1) (Sulfolobus islandicus): YG5714_0048, Probable inosine/xanthosine triphosphatase (C3N7X4; by sequence model)
- Saccharolobus islandicus (strain Y.N.15.51 / Yellowstone #2) (Sulfolobus islandicus): YN1551_0048, Probable inosine/xanthosine triphosphatase (C3NJ80; by sequence model)
- Saccharolobus solfataricus (strain ATCC 35092 / DSM 1617 / JCM 11322 / P2) (Sulfolobus solfataricus): SSO2230, Probable inosine/xanthosine triphosphatase (Q97WI6; by sequence model)
- Salmonella agona (strain SL483): yjjX, Inosine/xanthosine triphosphatase (B5F542; by sequence model)
- Salmonella arizonae (strain ATCC BAA-731 / CDC346-86 / RSK2980): yjjX, Inosine/xanthosine triphosphatase (A9MR95; by sequence model)
- Salmonella choleraesuis (strain SC-B67): yjjX, Inosine/xanthosine triphosphatase (Q57G27; by sequence model)
- Salmonella dublin (strain CT_02021853): yjjX, Inosine/xanthosine triphosphatase (B5FTD8; by sequence model)
- Salmonella enteritidis PT4 (strain P125109): yjjX, Inosine/xanthosine triphosphatase (B5R3B6; by sequence model)
- Salmonella gallinarum (strain 287/91 / NCTC 13346): yjjX, Inosine/xanthosine triphosphatase (B5R9W2; by sequence model)
- Salmonella heidelberg (strain SL476): yjjX, Inosine/xanthosine triphosphatase (B4TH17; by sequence model)
- Salmonella newport (strain SL254): yjjX, Inosine/xanthosine triphosphatase (B4T4I8; by sequence model)
- Salmonella paratyphi A (strain AKU_12601): yjjX, Inosine/xanthosine triphosphatase (B5BAL0; by sequence model)
- Salmonella paratyphi A (strain ATCC 9150 / SARB42): yjjX, Inosine/xanthosine triphosphatase (Q5PK30; by sequence model)
- Salmonella paratyphi B (strain ATCC BAA-1250 / SPB7): yjjX, Inosine/xanthosine triphosphatase (A9N7F4; by sequence model)
- Salmonella paratyphi C (strain RKS4594): yjjX, Inosine/xanthosine triphosphatase (C0Q8F4; by sequence model)
- Salmonella schwarzengrund (strain CVM19633): yjjX, Inosine/xanthosine triphosphatase (B4TU54; by sequence model)
- Salmonella typhimurium (strain LT2 / SGSC1412 / ATCC 700720): yjjX, Inosine/xanthosine triphosphatase (P39432; by sequence model)
- Serratia proteamaculans (strain 568): Spro_0677, Inosine/xanthosine triphosphatase (A8G9J3; by sequence model)
- Shewanella baltica (strain OS185): Shew185_3554, Inosine/xanthosine triphosphatase (A6WS92; by sequence model)
- Shewanella baltica (strain OS195): Sbal195_3676, Inosine/xanthosine triphosphatase (A9L1P1; by sequence model)
- Shewanella oneidensis (strain ATCC 700550 / JCM 31522 / CIP 106686 / LMG 19005 / NCIMB 14063 / MR-1): SO_0917, Inosine/xanthosine triphosphatase (Q8EIC6; by sequence model)
- Shewanella sp. (strain ANA-3): Shewana3_3367, Inosine/xanthosine triphosphatase (A0L0M2; by sequence model)
- Shewanella sp. (strain MR-4): Shewmr4_0759, Inosine/xanthosine triphosphatase (Q0HM78; by sequence model)
- Shewanella sp. (strain MR-7): Shewmr7_3264, Inosine/xanthosine triphosphatase (Q0HRK8; by sequence model)
- Sulfurisphaera tokodaii (strain DSM 16993 / JCM 10545 / NBRC 100140 / 7) (Sulfolobus tokodaii): STK_21250, Probable inosine/xanthosine triphosphatase (Q96YP8; by sequence model)
- Thermococcus kodakarensis (strain ATCC BAA-918 / JCM 12380 / KOD1) (Pyrococcus kodakaraensis (strain KOD1)): TK1747, Probable inosine/xanthosine triphosphatase (Q5JJ32; by sequence model)
- Thermoplasma acidophilum (strain ATCC 25905 / DSM 1728 / JCM 9062 / NBRC 15155 / AMRC-C165): coaD, Bifunctional phosphopantetheine adenylyltransferase/NTP phosphatase (Q9HIY2; by similarity)
- Thermoplasma volcanium (strain ATCC 51530 / DSM 4299 / JCM 9571 / NBRC 15438 / GSS1): coaD, Bifunctional phosphopantetheine adenylyltransferase/NTP phosphatase (Q97BQ0; by similarity)
- Vibrio cholerae serotype O1 (strain ATCC 39315 / El Tor Inaba N16961): VC_0702, Inosine/xanthosine triphosphatase (Q9KU27; by sequence model)
- Vibrio cholerae serotype O1 (strain M66-2): VCM66_0660, Inosine/xanthosine triphosphatase (C3LSV6; by sequence model)
- Vibrio parahaemolyticus serotype O3:K6 (strain RIMD 2210633): VP0554, Inosine/xanthosine triphosphatase (Q87S70; by sequence model)
- Vibrio vulnificus (strain CMCP6): VV1_0488, Inosine/xanthosine triphosphatase (Q8DEU6; by sequence model)
- Vibrio vulnificus (strain YJ016): VV0708, Inosine/xanthosine triphosphatase (Q7MNK7; by sequence model)
- Yersinia enterocolitica serotype O:8 / biotype 1B (strain NCTC 13174 / 8081): YE0591, Inosine/xanthosine triphosphatase (A1JJB7; by sequence model)
- Yersinia pestis: YPO0454, Inosine/xanthosine triphosphatase (Q8ZIP1; by sequence model)
- Yersinia pestis (strain Pestoides F): YPDSF_3180, Inosine/xanthosine triphosphatase (A4TQH6; by sequence model)
- Yersinia pestis bv. Antiqua (strain Angola): YpAngola_A0816, Inosine/xanthosine triphosphatase (A9R033; by sequence model)
- Yersinia pestis bv. Antiqua (strain Antiqua): YPA_4045, Inosine/xanthosine triphosphatase (Q1C0L6; by sequence model)
- Yersinia pestis bv. Antiqua (strain Nepal516): YPN_0325, Inosine/xanthosine triphosphatase (Q1CMX3; by sequence model)
- Yersinia pseudotuberculosis serotype I (strain IP32953): YPTB0597, Inosine/xanthosine triphosphatase (Q66EU4; by sequence model)
- Yersinia pseudotuberculosis serotype IB (strain PB1/+): YPTS_0619, Inosine/xanthosine triphosphatase (B2K3K4; by sequence model)
- Yersinia pseudotuberculosis serotype O:1b (strain IP 31758): YpsIP31758_3483, Inosine/xanthosine triphosphatase (A7FMF9; by sequence model)
- Yersinia pseudotuberculosis serotype O:3 (strain YPIII): YPK_3611, Inosine/xanthosine triphosphatase (B1JL21; by sequence model)

Literature: PMID:16216582
